Organism: Shewanella loihica (strain ATCC BAA-1088 / PV-4)

Member: D-alanine--D-alanine ligase, gene ddl (Shew_2133), UniProt A3QEV1, EC 6.3.2.4
  2 D-alanine + ATP = D-alanyl-D-alanine + ADP + phosphate + H(+) [RHEA:11224]
  Cofactors: Mg(2+), Mn(2+)
  Location: Cytoplasm
  Function: Cell wall formation.
  Evidence for the pathway: by sequence model
Member: Phospho-N-acetylmuramoyl-pentapeptide-transferase, gene mraY (Shew_3456), UniProt A3QIM4, EC 2.7.8.13
  UDP-N-acetyl-alpha-D-muramoyl-L-alanyl-gamma-D-glutamyl-meso-2,6-diaminopimeloyl-D-alanyl-D-alanine + di-trans,octa-cis-undecaprenyl phosphate = di-trans,octa-cis-undecaprenyl diphospho-N-acetyl-alpha-D-muramoyl-L-alanyl-D-glutamyl-meso-2,6-diaminopimeloyl-D-alanyl-D-alanine + UMP [RHEA:28386]
  Cofactors: Mg(2+)
  Location: Cell inner membrane; Multi-pass membrane protein
  Function: Catalyzes the initial step of the lipid cycle reactions in the biosynthesis of the cell wall peptidoglycan: transfers peptidoglycan precursor phospho-MurNAc-pentapeptide from UDP-MurNAc-pentapeptide onto the lipid carrier undecaprenyl phosphate, yielding undecaprenyl-pyrophosphoryl-MurNAc-pentapeptide, known as lipid I.
  Evidence for the pathway: by sequence model
Member: UDP-N-acetylglucosamine 1-carboxyvinyltransferase, gene murA (Shew_3298), UniProt A3QI66, EC 2.5.1.7
  phosphoenolpyruvate + UDP-N-acetyl-alpha-D-glucosamine = UDP-N-acetyl-3-O-(1-carboxyvinyl)-alpha-D-glucosamine + phosphate [RHEA:18681]
  Location: Cytoplasm
  Evidence for the pathway: by sequence model
Member: UDP-N-acetylmuramate--L-alanine ligase, gene murC (Shew_3452), UniProt A3QIM0, EC 6.3.2.8
  UDP-N-acetyl-alpha-D-muramate + L-alanine + ATP = UDP-N-acetyl-alpha-D-muramoyl-L-alanine + ADP + phosphate + H(+) [RHEA:23372]
  Location: Cytoplasm
  Function: Cell wall formation.
  Evidence for the pathway: by sequence model
Member: UDP-N-acetylglucosamine--N-acetylmuramyl-(pentapeptide) pyrophosphoryl-undecaprenol N-acetylglucosamine transferase, gene murG (Shew_3453), UniProt A3QIM1, EC 2.4.1.227
  di-trans,octa-cis-undecaprenyl diphospho-N-acetyl-alpha-D-muramoyl-L-alanyl-D-glutamyl-meso-2,6-diaminopimeloyl-D-alanyl-D-alanine + UDP-N-acetyl-alpha-D-glucosamine = di-trans,octa-cis-undecaprenyl diphospho-[N-acetyl-alpha-D-glucosaminyl-(1->4)]-N-acetyl-alpha-D-muramoyl-L-alanyl-D-glutamyl-meso-2,6-diaminopimeloyl-D-alanyl-D-alanine + UDP + H(+) [RHEA:31227]
  Location: Cell inner membrane; Peripheral membrane protein; Cytoplasmic side
  Evidence for the pathway: by sequence model
Member: Glutamate racemase, gene murI (Shew_0139), UniProt A3Q963, EC 5.1.1.3
  L-glutamate = D-glutamate [RHEA:12813]
  Function: Provides the (R)-glutamate required for cell wall biosynthesis.
  Evidence for the pathway: by sequence model

Pathway: peptidoglycan biosynthesis (cell wall biogenesis) in Shewanella loihica (strain ATCC BAA-1088 / PV-4).
